Protein: ITGA2 (integrin subunit alpha 2)
Species: Homo sapiens
Database: PhosphoSitePlus regulatory sites
Protein type: Cell adhesion; Membrane protein, integral; Motility/polarity/chemotaxis; Receptor, misc.
UniProt: P17301

Modified sites with a known effect (1):
- S1180 phosphorylation: IDETTELsS______ | function: molecular association, regulation | protein binding: MST1 (induced) | PMID 27765911
